One subsystem of Bordbar2011_TissueSpecific-Adipocyte_MetabolicNetwork (BioModels MODEL1111070000), a genome-scale metabolic model of Homo sapiens: 1 reaction and 1 gene.

1. phenylalanine 4-monooxygenase
   O2 + L-Phenylalanine + Tetrahydrobiopterin -> 6,7-Dihydrobiopterin + H2O + L-Tyrosine  (cytoplasm)
   Genes: NM_000277.1

Subsystem: Phenylalanine, Tyrosine, and Tryptophan Biosynthesis